Organism: Saccharomyces cerevisiae S288C

Components:
1. RAD6 (Ubiquitin-conjugating enzyme E2 2, UniProt P06104)
2. MUB1 (MYND-type zinc finger protein MUB1, UniProt Q03162)
3. UBR2 (E3 ubiquitin-protein ligase UBR2, UniProt Q07963)

EC: 2.3.2.23
Evidence: physical interaction evidence used in manual assertion (ECO:0000353); intact:EBI-9117501

Complex: MUB1-RAD6-UBR2 ubiquitin ligase complex
Complex Portal accession: CPX-2937
Also called: MUB1-UBC2-UBR2 ubiquitin ligase complex; MUB1-RAD6/UBC2-UBR2 ubiquitin ligase complex; MUB1-RAD6-UBR2 complex; MUB1-UBC2-UBR2 complex; MUB1-RAD6/UBC2-UBR2 complex

Ubiquitin ligase complex. Ubiquitylates, and targets for destruction, the RPN4 (Q03465) transcription factor, which upregulates the proteasome genes. The binding of MUB1 may position the RPN4 ubiquitylation site proximal to the Ub∼RAD6 thioester and allowing the transfer of Ubiquitin from RAD6 to RPN4. MUB1 is a short-lived protein and is ubiquitinated by the UBR2-RAD6 ubiquitin conjugating enzyme (CPX-2935).

Gene Ontology: MUB1-RAD6-UBR2 ubiquitin ligase complex (GO:1990304); ubiquitin-protein transferase activity (GO:0004842); protein ubiquitination (GO:0016567); ubiquitin-dependent protein catabolic process via the N-end rule pathway (GO:0071596)